Pathway figure: Anaerobic cobalamin biosynthesis pathway
Paper: Evidence for corrin biosynthesis in the last universal common ancestor. Luca D. Modjewski, et al. FEBS J. 2024 Dec 21;292(4). PMC7617358, F2

Caption: The anaerobic cobalamin biosynthesis pathway. (A) The schematic shows the abbreviations and EC numbers of enzymes involved in the biosynthesis of adenosylcobalamin as found in the KEGG database, starting with the conversion of uroporphyrinogen III to precorrin‐2 and the early insertion of cobalt. Lower ligand synthesis is shown in Fig. S1. (B) In previously published literature, other abbreviations like UroM [97] or SuMT [98] have been used to refer to uroporphyrinogen III methyltransferase (SirA). Abbreviations and full names of enzymes found in this article are displayed in the schematic. A short description of the steps and citations for the individual reactions is given in the Suppporting Information
